# BMP15+GDF9
Organism: Homo sapiens

Receptors in cell-cell communication lists:
BMPR1B+BMPR2+ACVR1B: listed by ICELLNET v2; Cytokine: TGF; PMID 23382188